# DDB complex

Organism: Homo sapiens
Source: CORUM
Purification: affinity chromatography technology; cosedimentation in solution
Reference: PMID 16223728

Subunits (2):
- DDB2 (damage specific DNA binding protein 2): DNA damage-binding protein 2
- DDB1 (damage specific DNA binding protein 1): DNA damage-binding protein 1

Functions: DNA binding; DNA repair; DNA damage response
